Exosomes derived from hypoxic mesenchymal stem cells restore ovarian function by enhancing angiogenesis
Exosomes derived from hypoxic mesenchymal stem cells restore ovarian function by enhancing angiogenesis. Qingxi Qu, et al. Stem Cell Res Ther. 2024;15(NA). PMC11663355, F9

A schematic diagram of hypoxia-conditioned hucMSCs enhancing angiogenesis via the transfer of miR-205-5p by targeting the PTEN/PI3K/AKT/mTOR signalling pathway

Text mining of the figure suggests these Homo sapiens genes: TUBE1, ANGPT1, ANGPT2, ANGPT4, AREG, BDNF, CSF1, EFNA1, EFNA2, EFNA3, EFNA4, EFNA5, EGF, EREG, FGF1, FGF10, FGF16, FGF17, FGF18, FGF19, FGF2, FGF20, FGF21, FGF22, FGF23, FGF3, FGF4, FGF5, FGF6, FGF7, FGF8, FGF9, FLT3LG, HGF, IGF1, IGF2, INS, KITLG, NGF, NTF3, NTF4, PDGFA, PDGFB, PDGFC, PDGFD, PGF, TGFA, VEGFA, VEGFB, VEGFC, VEGFD, MTOR, PIK3CA, PIK3CB, PIK3CD, PIK3CG, PIK3R3, PIK3R4, PIK3R5, PIK3R6, PIK3R1, PIK3R2, AKT1, AKT2, AKT3, PTEN, DIAPH2, FMR1, POF1B
